Automatic matches of the figure's words to Homo sapiens gene names (unchecked): PC, PEMT, ATP8B1, MICE

Caption: Working model of cholestasis in Pemt+/+ and Pemt–/– mice fed the HFD. (A) When Pemt+/+ mice are fed the HFD, BAs are secreted from the hepatocyte into bile by BSEP and removed from the portal circulation by NTCP and OATP1. Hepatic PC is synthesized either by means of the choline pathway or the PEMT pathway (conversion from PE to PC) in the ER. Hepatic PC and TG are secreted into the circulation as VLDL, and PC is secreted into bile. MDR2 flips PC from the inner to the outer membrane of the canalicular membrane from where the PC is extracted into bile by the BAs. ATP8B1 flips PE from the outer to the inner canalicular membrane. The dotted box represents enlargement of the area of ER close to the canaliculus. ER domains that are close to the canalicular membrane are enriched with PEMT, thereby providing PC directly to the canalicular membrane for biliary secretion. In addition, PEMT might deplete PE from the canaliculus so that an appropriate PC:PE ratio is maintained. Moreover, PC is made in areas of the ER not close to the canaliculus through the choline pathway and might also provide PC for biliary secretion. (B) When Pemt–/– mice are fed the HFD, the amount of mRNAs encoding NTCP, OATP1, and BSEP is decreased (mechanism not known), leading to the accumulation of BAs in plasma and, likely, in the liver/hepatocytes. Moreover, the amount of MDR2 is decreased in an attempt to conserve hepatic PC. Thus, because PC is synthesized only by the choline pathway in Pemt–/– hepatocytes, a reduction in hepatic PC leads to impaired VLDL secretion and consequently hepatic steatosis. The lack of PEMT in the hepatocytes reduces the local supply of PC for the canalicular membrane, which cannot be compensated by PC synthesized in the bulk of the ER by the choline pathway. The deficiency of PC in the canalicular membrane would compromise integrity of the canalicular membrane and change in structure of the canaliculus. Arrows in red indicate differences compared to Pemt+/+ mice. (C) When Pemt–/– mice are fed the CSHFD, the increased supply of dietary choline is likely to increase PC synthesis by means of the choline pathway, thereby increasing the availability of PC at the canalicular membrane and restoring membrane integrity. Consequently, the amounts of mRNAs encoding BSEP, MDR2, NTCP, and OATP1 are increased so that hepatocellular and plasma BA concentrations are reduced. The increased amount of PC in the hepatocyte also enhances VLDL secretion and reduces hepatic steatosis. Arrows in green indicate differences compared to Pemt+/+ mice fed the HFD. Abbreviations: CPT, Choline phosphotransferase; CTα, phosphocholine cytidylyltransferase.
Paper: Impaired Hepatic Phosphatidylcholine Synthesis Leads to Cholestasis in Mice Challenged With a High‐Fat Diet. Sereana Wan, et al. Hepatol Commun. 2019 Feb;3(2):262-276. PMC6357837, F7
Pathway figure: Working model of cholestasis in Pemt+/+ and Pemt–/– mice fed the HFD
